Reactions and enzymes of one metabolic pathway
1. geranyl diphosphate + isopentenyl diphosphate = diphosphate + (2E,6E)-farnesyl diphosphate
   enzyme: dimethylallyltranstransferase (EC 2.5.1.1) [Homo sapiens FDPS, GGPS1; Mus musculus Fdps, Ggps1; Saccharomyces cerevisiae S288C ERG20, BTS1; Arabidopsis thaliana FPS1, FPS2, GGPPS1, GGPPS2, GGPP3, GGPP4, GGPP6, At2g18620, At3g14510, GGPPS9, At3g20160, At3g29430]; (2E,6E)-farnesyl diphosphate synthase (EC 2.5.1.10) [Homo sapiens FDPS, GGPS1; Mus musculus Fdps, Ggps1; Saccharomyces cerevisiae S288C ERG20, BTS1; Escherichia coli K-12 ispA; Arabidopsis thaliana FPS1, FPS2, GGPPS1, GGPPS2, GGPP3, GGPP4, GGPP6, At2g18620, At3g14510, GGPPS9, At3g20160, At3g29430; Bacillus subtilis subsp. subtilis str. 168 ispA]; geranylgeranyl diphosphate synthase (EC 2.5.1.29) [Homo sapiens GGPS1; Mus musculus Ggps1; Saccharomyces cerevisiae S288C BTS1; Arabidopsis thaliana GGPPS1, GGPPS2, GGPP3, GGPP4, GGPP6, At2g18620, At3g14510, GGPPS9, At3g20160, At3g29430, At3g32040, SPS1]
   note: natural substrates
   ids: KEGG R02003; MetaCyc FPPSYN-RXN; SABIO-RK 2041; BRENDA BR47562
2. dimethylallyl diphosphate + isopentenyl diphosphate = diphosphate + geranyl diphosphate
   enzyme: dimethylallyltranstransferase (EC 2.5.1.1) [Homo sapiens FDPS, GGPS1; Mus musculus Fdps, Ggps1; Saccharomyces cerevisiae S288C ERG20, BTS1; Arabidopsis thaliana FPS1, FPS2, GGPPS1, GGPPS2, GGPP3, GGPP4, GGPP6, At2g18620, At3g14510, GGPPS9, At3g20160, At3g29430]; (2E,6E)-farnesyl diphosphate synthase (EC 2.5.1.10) [Homo sapiens FDPS, GGPS1; Mus musculus Fdps, Ggps1; Saccharomyces cerevisiae S288C ERG20, BTS1; Escherichia coli K-12 ispA; Arabidopsis thaliana FPS1, FPS2, GGPPS1, GGPPS2, GGPP3, GGPP4, GGPP6, At2g18620, At3g14510, GGPPS9, At3g20160, At3g29430; Bacillus subtilis subsp. subtilis str. 168 ispA]; geranylgeranyl diphosphate synthase (EC 2.5.1.29) [Homo sapiens GGPS1; Mus musculus Ggps1; Saccharomyces cerevisiae S288C BTS1; Arabidopsis thaliana GGPPS1, GGPPS2, GGPP3, GGPP4, GGPP6, At2g18620, At3g14510, GGPPS9, At3g20160, At3g29430, At3g32040, SPS1]; chrysanthemyl diphosphate synthase (EC 2.5.1.67); lavandulyl diphosphate synthase (EC 2.5.1.69)
   note: natural substrates
   ids: KEGG R01658; MetaCyc GPPSYN-RXN; SABIO-RK 1793; BRENDA BR47563
Gene names in square brackets are Swiss-Prot proteins with that EC number.

Pathway: trans, trans-farnesyl diphosphate biosynthesis (MetaCyc pathway; reactions matched in BKMS-react)